# Cardiac stem and precursor cells
Organism: Homo sapiens
Source: PanglaoDB, cell type

Members (18):
ABCG2, ADGRL2, ANKRD1, BMP4, ETV2, FUT4, GATA4, ISL1, KIT, KITLG, MESP1, MYH6, NKX2-5, TBX18, TBX3, TBX4, WNT5A, WT1